A KEGG ortholog group

## Pathways
- Cytokine-cytokine receptor interaction (map04060)
- JAK-STAT signaling pathway (map04630)
- Th17 cell differentiation (map04659)

## Functional classification
- KEGG Orthology (KO) > Brite Hierarchies > Protein families: signaling and cellular processes > Cytokine receptors
- Cytokine receptors > Interleukin receptor families > IL6/12 receptor family

This ortholog is interleukin 27 receptor alpha.
KEGG ortholog K19598
Symbol: IL27RA

## Genes in model organisms
- Homo sapiens (human): IL27RA
- Mus musculus (house mouse): Il27ra
- Rattus norvegicus (rat): Il27ra

## Cross-references
- GO: 0045509

## References
- Sprecher CA et al. Cloning and characterization of a novel class I cytokine receptor. Biochem Biophys Res Commun 246:82-90 (1998) PMID:9600072
- Pflanz S et al. WSX-1 and glycoprotein 130 constitute a signal-transducing receptor for IL-27. J Immunol 172:2225-31 (2004) doi:10.4049/jimmunol.172.4.2225
